RHEA:84339: trans-4-hydroxy-L-proline(out) + L-threonine(in) + Na(+)(out) = trans-4-hydroxy-L-proline(in) + L-threonine(out) + Na(+)(in)

Left side:
- trans-4-hydroxy-L-proline [trans-4-hydroxy-L-proline zwitterion] (outside): CHEBI:58375; formula C5H9NO3, charge 0; SMILES O=C([O-])[C@@H]1C[C@@H](O)C[NH2+]1
- L-threonine [L-threonine zwitterion] (inside): CHEBI:57926; formula C4H9NO3, charge 0; SMILES C[C@@H](O)[C@H]([NH3+])C(=O)[O-]
- Na(+) [sodium(1+)] (outside): CHEBI:29101; formula Na, charge 1; SMILES [Na+]
Right side:
- trans-4-hydroxy-L-proline [trans-4-hydroxy-L-proline zwitterion] (inside): CHEBI:58375; formula C5H9NO3, charge 0; SMILES O=C([O-])[C@@H]1C[C@@H](O)C[NH2+]1
- L-threonine [L-threonine zwitterion] (outside): CHEBI:57926; formula C4H9NO3, charge 0; SMILES C[C@@H](O)[C@H]([NH3+])C(=O)[O-]
- Na(+) [sodium(1+)] (inside): CHEBI:29101; formula Na, charge 1; SMILES [Na+]
Reaction SMILES (left to right): O=C([O-])[C@@H]1C[C@@H](O)C[NH2+]1.C[C@@H](O)[C@H]([NH3+])C(=O)[O-].[Na+]>>O=C([O-])[C@@H]1C[C@@H](O)C[NH2+]1.C[C@@H](O)[C@H]([NH3+])C(=O)[O-].[Na+]
Status: approved, transport across a membrane, chemically balanced.

Enzymes curated in Swiss-Prot (3 proteins, 3 organisms):
- Mus musculus (Mouse): Slc1a4, Neutral amino acid transporter A (O35874; experimental; PMID:30185558)
- Bos taurus (Bovine): SLC1A4, Neutral amino acid transporter A (A2VDL4; by similarity)
- Homo sapiens (Human): SLC1A4, Neutral amino acid transporter A (P43007; by similarity)

Literature: PMID:30185558
